sn-glycerol-3-phosphate:NAD+ 2-oxidoreductase
KEGG reaction R00842

Equation
sn-Glycerol 3-phosphate + NAD+ <=> Glycerone phosphate + NADH + H+

Compounds
* NAD+ (C00003, C21H28N7O14P2)
* NADH (C00004, C21H29N7O14P2)
* H+ (C00080, H)
* sn-Glycerol 3-phosphate (C00093, C3H9O6P)
* Glycerone phosphate (C00111, C3H7O6P)

Substrate-product pairs
* NAD+ / NADH (RC00001)
* sn-Glycerol 3-phosphate / Glycerone phosphate (RC00029)

Pathways
* Glycerophospholipid metabolism (map00564)
* Metabolic pathways (map01100)
* Biosynthesis of secondary metabolites (map01110)

Enzymes
* glycerol-3-phosphate dehydrogenase (NAD+) (EC 1.1.1.8)
* glycerol-3-phosphate dehydrogenase [NAD(P)+] (EC 1.1.1.94)

Orthologs
* glycerol-3-phosphate dehydrogenase (NAD+) (GPD1, K00006): human GPD1L, GPD1; budding yeast GPD1, GPD2; Arabidopsis GLY1, GPDHC1, AT3G07690, GPDHp
* glycerol-3-phosphate dehydrogenase (NAD(P)+) (gpsA, K00057): E. coli gpsA

Comment
* NADP+ (ec 1.1.1.94, see R00844)

Cross-references
* RHEA: 11095
